Control of nongenetic heterogeneity in growth rate and stress tolerance of Saccharomyces cerevisiae by cyclic AMP-regulated transcription factors
Control of nongenetic heterogeneity in growth rate and stress tolerance of Saccharomyces cerevisiae by cyclic AMP-regulated transcription factors. Shuang Li, et al. PLoS Genet. 2018 Nov;14(11):e1007744. PMC6241136, F1

Under benign, glucose-replete conditions, the GTPases Ras1 and Ras2 exist predominantly in their GTP-bound form, which stimulates activity of the adenylyl cyclase Cyr1, thereby increasing intracellular cAMP concentration. Under glucose starvation, intracellular cAMP concentration decreases by virtue of the countervailing effects of the GTPase-activating proteins Ira1 and Ira2, which cause Ras1 and Ras2 to exist predominantly in their GDP-bound form, and the phosphodiesterases Pde1 and Pde2, which convert cAMP to AMP. Ira1 and Ira2 also positively regulate phosphoinositol metabolism independent of the Ras/cAMP pathway. cAMP activates PKA by relieving the inhibitory effect of Bcy1 (not shown). PKA phosphorylates both Msn2 and Msn4. The effect on Msn2 is to decrease its nuclear import and increase its nuclear export, rendering it less likely to activate its target genes, one of which is Msn4. Msn2 and Msn4 both repress cell growth and activate the stress response, but are not completely redundant and are therefore shown as regulating partially overlapping sets of stress-response target genes. See text for more details.

Automatic matches of the figure's words to Homo sapiens gene names (unchecked): PRKAR1A, PRKAR1B, PRKAR2A, TBL1XR1, PRKACA, PRKAR2B, PRKACB, PRKACG
